# CRYBB3
Type: protein
Organism: Homo sapiens
Identifier: P26998
Protein name: Beta-crystallin B3

Curated causal relations that act on it:
1. CRYBB2 (Beta-crystallin B2) up-regulates the activity of CRYBB3 by binding.
  Evidence (PMID 16319073; Homo sapiens): At high concentrations or in the lens, βB2-crystallin forms hetero-oligomers with other β-crystallins. These oligomeric β-crystallins further participate in the formation of a supramolecular assembly that is important in lens function-lens transparency.